MNXR151658: magnesium dechelatase

Reaction: pheophytin a (MNXM1363632) + Mg(2+) (MNXM653) = 3 H(+) (MNXM1) + chlorophyll a (MNXM736584)
Mass and charge balanced.
Compounds:
- pheophytin a (MNXM1363632; chebi:44898), C55H74N4O5, charge 0, SMILES C=CC1=C(C)/C2=C/C3=N/C(=C4\C5=C(C(=O)[C@@H]4C(=O)OC)C(C)=C(/C=C4\N=C(/C=C/1N2)C(C)=C4CC)N5)[C@@H](CCC(=O)OC/C=C(\C)CCC[C@H](C)CCC[C@H](C)CCCC(C)C)[C@@H]3C
- Mg(2+) (MNXM653; chebi:18420), Mg, charge 2, SMILES [Mg+2]
- H(+) (MNXM1; mnx:PROTON), H, charge 1, SMILES [H+]
- chlorophyll a (MNXM736584; metacycM:CHLOROPHYLL-A), C55H71MgN4O5, charge -1, SMILES C=CC1=C2C=C3C(C)=C(CC)C4=N3~[Mg]35N2C(=C1C)C=C1[C@@H](C)[C@H](CCC(=O)OC/C=C(\C)CCC[C@H](C)CCC[C@H](C)CCCC(C)C)C(=N1~3)C1=C2C(=C(C)C(=C4)N25)C(=O)[C-]1C(=O)OC
EC numbers: 4.99.1.10 (magnesium dechelatase)

The same reaction in each source database:
- MetaCyc RXN-8378: chlorophyll a + 3 H+ => pheophytin a + Mg2+
